Short-Mannan (cpd28174) in ModelSEED biochemistry

formula C24H40O21R2, charge 0, mass 666.0; SMILES *O[C@@H]1O[C@H](CO)[C@@H](O[C@@H]2O[C@H](CO)[C@@H](O[C@@H]3O[C@H](CO)[C@@H](O[C@@H]4O[C@H](CO)[C@@H](O*)[C@H](O)[C@@H]4O)[C@H](O)[C@@H]3O)[C@H](O)[C@@H]2O)[C@H](O)[C@@H]1O

Synonyms: a (1->4)-beta-D-mannooligosaccharide; a beta-(1,4)-mannan oligosaccharide; a short  beta-(1,4)-mannan; a short  beta-(1,4)-mannoglycan

MetaCyc Short-Mannan

Formed in:
- Mannan <=> Short-Mannan (rxn17993, EC 3.2.1.78)
- H2O + Mannan <=> 2 Short-Mannan (rxn45514, EC 3.2.1.78)
- Phosphate + Short-Mannan <=> D-Mannose1-phosphate + Short-Mannan (rxn60855)